RHEA:22212: tartrate epimerase

Enzyme classification: EC 5.1.2.5, tartrate epimerase
Equation: (2R,3R)-tartrate = (2R,3S)-tartrate
Left side:
- (2R,3R)-tartrate [L-tartrate(2−)]: CHEBI:30924; formula C4H4O6, charge -2; SMILES O=C([O-])[C@H](O)[C@@H](O)C(=O)[O-]
Right side:
- (2R,3S)-tartrate [meso-tartrate(2−)]: CHEBI:30928; formula C4H4O6, charge -2; SMILES O=C([O-])[C@@H](O)[C@@H](O)C(=O)[O-]
Reaction SMILES (left to right): O=C([O-])[C@H](O)[C@@H](O)C(=O)[O-]>>O=C([O-])[C@@H](O)[C@@H](O)C(=O)[O-]
Status: approved, chemically balanced.
Gene Ontology function: GO:0050320 tartrate epimerase activity
Cross-references: MetaCyc TARTRATE-EPIMERASE-RXN; KEGG R02546
Comment: Published in: Ranjan, S., Patnaik, K.K. and Laloraya, M.M. Enzymic conversion of meso-tartrate to dextro-tartrate in tamarind. Naturwissenschaften 48 (1961) 406.
